Regulon: STP4 regulon
Species: Candida albicans SC5314
Database: YEASTRACT+
Systematic name: C2_03220C_A
Product: Stp4p
Targets: 1 genes: 0 with DNA binding evidence, 1 with expression evidence, 0 with both
Sign: positive means that the factor raises the gene's expression

lacZ - wt vs TF mutant (indirect evidence; PMID 17433645). Strain SC5314. Condition: YPD growth, 37.C. Genes negatively regulated (1):
FRE7
